RCSD1 (RCSD domain containing 1)
Signalling relations curated in SPIKE. Organism: Homo sapiens.

Upstream: CREB1 activates (+) RCSD1 by transcription regulation. CREB1 TF target genes [Sherman 2010, PMID 20864035]